tfpi2 (ZFIN:ZDB-GENE-060503-38)
GO-CAM causal activity model. Organism: Danio rerio.

Annotated activities:
- tfpi2 acts causally upstream of or within central nervous system development [mutant phenotype: PMID 23796905]
- tfpi2 acts causally upstream of or within heart development [mutant phenotype: PMID 25498503]
- tfpi2 acts causally upstream of or within regulation of hemopoiesis [mutant phenotype: PMID 25498503]
- tfpi2 acts causally upstream of or within sarcomere organization [mutant phenotype: PMID 25498503]